Left side:
- (5Z,8Z,11Z,14Z)-eicosatetraenoate [arachidonate]: CHEBI:32395; formula C20H31O2, charge -1; SMILES CCCCC/C=C\C/C=C\C/C=C\C/C=C\CCCC(=O)[O-]
- reduced [NADPH--hemoprotein reductase]: GENERIC:11964; reactive part FMNH2 (CHEBI:57618)
- O2 [dioxygen]: CHEBI:15379; formula O2, charge 0; SMILES O=O
Right side:
- (15R)-hydroxy-(5Z,8Z,11Z,13E)-eicosatetraenoate [15(R)-HETE(1−)]: CHEBI:78837; formula C20H31O3, charge -1; SMILES CCCCC[C@@H](O)/C=C/C=C\C/C=C\C/C=C\CCCC(=O)[O-]
- oxidized [NADPH--hemoprotein reductase]: GENERIC:11965; reactive part FMN (CHEBI:58210)
- H2O [water]: CHEBI:15377; formula H2O, charge 0; SMILES O
- H(+) [hydron]: CHEBI:15378; formula H, charge 1; SMILES [H+]
Reaction SMILES (left to right): CCCCC/C=C\C/C=C\C/C=C\C/C=C\CCCC(=O)[O-].CC1=C(C)C=C2C(=C1)NC1=C(NC(=O)NC1=O)N2C[C@H](O)[C@H](O)[C@H](O)COP(=O)([O-])[O-].O=O>>CCCCC[C@@H](O)/C=C/C=C\C/C=C\C/C=C\CCCC(=O)[O-].CC1=C(C)C=C2C(=C1)/N=C1/C(=O)[N-]C(=O)N=C1N2C[C@H](O)[C@H](O)[C@H](O)COP(=O)([O-])[O-].[H]O[H].[H+]
Status: approved, chemically balanced.

Enzymes curated in Swiss-Prot (1 proteins, 1 organisms):
- Homo sapiens (Human): CYP2C9, Cytochrome P450 2C9 (P11712; physiological direction left-to-right; experimental; PMID:9866708)

Literature: PMID:9866708

These participants make up RHEA:52496: (5Z,8Z,11Z,14Z)-eicosatetraenoate + reduced [NADPH--hemoprotein reductase] + O2 = (15R)-hydroxy-(5Z,8Z,11Z,13E)-eicosatetraenoate + oxidized [NADPH--hemoprotein reductase] + H2O + H(+)
